Caption: Modes of action of mGluRs. The known functions of Group I, II, and III mGluRs upon activation by the natural ligand, glutamate, with the downstream PLC and adenylyl cyclase signaling pathways. The straight black arrows indicate the cellular signaling pathway. The green arrows indicate activation process, and the red arrows indicate inhibition process. The curved black arrows indicate conversion of one molecule to another. Abbreviations: metabotropic glutamate receptors (mGluR: protein; Grm: mouse gene; GRM: human gene), guanine diphosphate (GDP), guanine triphosphate (GTP), phospholipase C (PLC), phosphatidylinositol-4,5-diphosphate (PIP2), diacyl-glycerol (DAG), inositol 1,4,5-triphosphate (IP3), inositol 1,4,5-triphosphate receptor (IP3R), protein kinase C (PKC), adenosine triphosphate (ATP), cyclic adenosine monophosphate (cAMP), and protein kinase A (PKA). Parts of the figure were created using pictures from Servier Medical Art. Servier Medical Art by Servier is licensed under a Creative Commons Attribution 3.0 Unported License (https://creativecommons.org/licenses/by/3.0/, accessed on 29 May 2022).
Paper: Implications of a Neuronal Receptor Family, Metabotropic Glutamate Receptors, in Cancer Development and Progression. Kevinn Eddy, et al. Cells. 2022 Sep;11(18):2857. PMC9496915, F2
Pathway figure: Implications of a Neuronal Receptor Family, Metabotropic Glutamate Receptors, in Cancer Development and Progression
